Reaction: diphosphate + Phosphatidylglycerol didodecanoyl + AMP = 2-Acyl-sn-glycero-3-phosphoglycerol dodecanoyl + ATP + dodecanoate
Not balanced or not checked.

The same reaction in each source database:
- ModelSEED: ATP + ddca + 2-Acyl-sn-glycero-3-phosphoglycerol dodecanoyl = PPi + AMP + H+ + Phosphatidylglycerol didodecanoyl

Names: 2-acyl-glycerophospho-glycerol acyltransferase (n-C12:0); 2AGPGAT120; acyl-[acyl-carrier-protein]--phospholipid O-acyltransferase
EC numbers: 2.3.1.40 (acyl-[acyl-carrier-protein]--phospholipid O-acyltransferase)
Source identifiers: ModelSEED rxn07960
MetaNetX MNXR135704
